catechol degradation to β-ketoadipate (CATECHOL-ORTHO-CLEAVAGE-PWY)

Organism: Pseudomonas aeruginosa PAO1
Source: PAMDB

Proteins
muconate cycloisomerase I cis; cis-muconate lactonizing enzyme I (catB, PA2509); catechol 1,2-dioxygenase (catA, PA2507); beta-ketoadipate enol-lactone hydrolase (pcaD, PA0231); muconolactone delta-isomerase (catC, PA2508)

Metabolites
Hydrogen ion; Water; Oxygen; catechol; muconolactone; 3-oxoadipate enol lactone; cis,cis-muconate; 3-oxoadipate

Reactions of these enzymes among the pathway's metabolites
1. muconolactone => 3-oxoadipate enol lactone; enzyme: muconolactone delta-isomerase (catC)